Data on one enzyme class from the literature (BRENDA) (part 2 of 2)
Reaction: 6-(N-acetyl-alpha-D-glucosaminyl)-1-phosphatidyl-1D-myo-inositol + H2O = 6-(alpha-D-glucosaminyl)-1-phosphatidyl-1D-myo-inositol + acetate
Substrates and products in Homo sapiens: 6-(N-acetyl-alpha-D-glucosaminyl)-1-phosphatidyl-1D-myo-inositol + H2O -> 6-(alpha-D-glucosaminyl)-1-phosphatidyl-1D-myo-inositol + acetate [Sharma 1997]; 6-(N-butanoyl-alpha-D-glucosaminyl)-1-phosphatidyl-1D-myo-inositol + H2O -> 6-(alpha-D-glucosaminyl)-1-phosphatidyl-1D-myo-inositol + butanoate (very poor substrate) [Sharma 1997]; 6-(N-hexanoyl-alpha-D-glucosaminyl)-1-phosphatidyl-1D-myo-inositol + H2O -> 6-(alpha-D-glucosaminyl)-1-phosphatidyl-1D-myo-inositol + hexanoate [Sharma 1997]; 6-(N-isobutanoyl-alpha-D-glucosaminyl)-1-phosphatidyl-1D-myo-inositol + H2O -> 6-(alpha-D-glucosaminyl)-1-phosphatidyl-1D-myo-inositol + isobutanoate (poor substrate) [Sharma 1997]; 6-(N-pentanoyl-alpha-D-glucosaminyl)-1-phosphatidyl-1D-myo-inositol + H2O -> 6-(alpha-D-glucosaminyl)-1-phosphatidyl-1D-myo-inositol + pentanoate [Sharma 1997]; 6-(N-propionyl-alpha-D-glucosaminyl)-1-phosphatidyl-1D-myo-inositol + H2O -> 6-(alpha-D-glucosaminyl)-1-phosphatidyl-1D-myo-inositol + propionate [Sharma 1997]; no substrate: mannosylated N-acetyl-D-glucosylphosphatidylinositol-derivatives [Sharma 1997]; structural requirements of substrate, enzyme cannot act on substrate analogues containing N-acetyl-beta-glucosyl-groups or aromatic N-acyl groups [Smith 2001]; structural requirements of substrate, enzyme cannot act on analogues containing N-benzoyl-, N-acetyl-D-galactosyl- or N-acetyl-beta-D-glucosyl-groups [Smith 2002]; N-Acetyl-D-glucosaminylphosphatidylinositol + H2O -> D-Glucosaminylphosphatidylinositol + acetate [Pielsticker 2005, Shams-Eldin 2008]; N-Acetyl-D-glucosaminylphosphatidylinositol + H2O -> D-Glucosaminylphosphatidylinositol + acetate (37°C, pH 7.4, 25 mM KCl, 5 mM MgCl2, 5 mM MnCl2, 0.5 mM dithiothreitol, 0.1 mM 1-chloro-3-tosylamido-7-amino-2-heptanone, 1 microg/ml leupeptin) [Pottekat 2004]; D-GlcNAc-alpha1-6-D-myo-inositol-1-HPO4-3-sn-1,2-diacylglycerol + H2O -> ? [Shams-Eldin 2008]
Metals and ions in Homo sapiens: Mg2+ (required for activity) [Pielsticker 2005]
Activators (+) in Homo sapiens: Mg2+ [Pielsticker 2005]
Inhibitors (-) in Homo sapiens: 2-deoxy-2-ureido-D-glucosyl-alpha1-6-D-myo-inositol-1-phosphoryl-sn-1,2-dipalmitoylglycerol (50% inhibition between 0.0001 and 0.001 mM) [Smith 2001]; not inhibitory up to 0.1 mM: 2-deoxy-2-ureido-D-glucosyl-beta1-6-D-myo-inositol-1-phosphoryl-sn-1,2-dipalmitoylglycerol, 2-deoxy-2-ureido-D-glucosylalpha1-6-D-(2-O-octyl)myo-inositol-1-phosphoryl-sn-1,2-dipalmitoylglycerol [Smith 2001]
Localisation in Homo sapiens: endoplasmic reticulum [Pielsticker 2005, Pottekat 2004]; membrane (Triton insoluble membrane) [Pielsticker 2005]
Source tissue in Homo sapiens: HeLa cell [Sharma 1997, Smith 2001, Pottekat 2004]; HeLa-S3 cell [Pielsticker 2005]
Cloning in Homo sapiens: expressed with a baculovirus vector in Sf9 cells [Shams-Eldin 2008]
Purification in Homo sapiens: anti-FLAG M2 gel affinity column chromatography [Shams-Eldin 2008]
Application in Homo sapiens: medicine (comparison of substrate specificity of human and parasite enzyme) [Smith 2001]
Natural substrates and products in Candida albicans: 6-(N-acetyl-alpha-D-glucosaminyl)-1-phosphatidyl-1D-myo-inositol + H2O -> 6-(alpha-D-glucosaminyl)-1-phosphatidyl-1D-myo-inositol + acetate [Yadav 2018]
Substrates and products in Candida albicans: 6-(N-acetyl-alpha-D-glucosaminyl)-1-phosphatidyl-1D-myo-inositol + H2O -> 6-(alpha-D-glucosaminyl)-1-phosphatidyl-1D-myo-inositol + acetate (the substrate is prepared from Saccharomyces cerevisiae microsomes. [6-3H]GlcN-PI is converted to [6-3H]GlcNAc-PI using anhydride) [Yadav 2018]; the enzyme shows an overall low activity [Yadav 2018]
Metals and ions in Candida albicans: Ca2+ (stimulates) [Yadav 2018]; Co2+ (stimulates) [Yadav 2018]; Mg2+ (stimulates) [Yadav 2018]; Mn2+ (stimulates) [Yadav 2018]; a metal-dependent enzyme that is stimulated by divalent cations but shows no preference for Zn2+ unlike the mammalian homologue. It irreversibly loses activity upon incubation with a metal chelator. Fe2+ has no significant effect on the enzyme activity [Yadav 2018]; Zn2+ (required, does not activate the enzyme, a metal-dependent enzyme) [Yadav 2018]
Inhibitors (-) in Candida albicans: EDTA (complete inhibition at 10 mM, the enzyme irreversibly loses activity upon incubation with a metal chelator) [Yadav 2018]
Function in Candida albicans: malfunction (loss of the enzyme causes reduction of GlcNAc-PI de-N-acetylase activity, cell wall defects, and filamentation defects. The filamentation defects can be specifically correlated to an upregulation of the HOG1 pathway. In the CaGPI12 conditional null strain grown under repressive conditions, no pseudohyphae or hyphae formation is observed and all cells are in the yeast form in contrast to wild-type. The CaGPI12 conditional null mutant is resistant to azoles. Reintroduction of CaGPI12 in the CaGPI12 conditional null can reverse its growth defect and restore de-N-acetylase activity) [Yadav 2018]; metabolism (the enzyme catalyses the second step of glycosylphosphatidylinositol biosynthesis in Candida albicans) [Yadav 2018]; two conserved motifs, HPDDE and HXXH, are both important for the enzyme function in the cell. Enzyme structure comparison of CaGPI12 with Saccharomyces cerevisiae GPI12 [Yadav 2018]; physiological function (Candida albicans N-acetylglucosaminylphosphatidylinositol de-N-acetylase (CaGpi12) recognises N-acetylglucosaminylphosphatidylinositol (GlcNAc-PI) from Saccharomyces cerevisiae and is able to complement the Saccharomyces cerevisiae ScGPI12 function. CaGPI12 is able to rescue the growth defect of the ScGPI12 conditional null strain as compared to the control strain carrying the YepHIS vector alone, suggesting that CaGPI12 functionally complements ScGPI12. CaGPI12 is essential for growth and viability of Candida albicans. CaGPI12 is required for yeast to hyphal transition in Candida albicans) [Yadav 2018]
Localisation in Candida albicans: membrane (the enzyme sequence contains three short hydrophobic transmembrane stretches, one at the N-terminus and two at the C-terminus) [Yadav 2018]; microsome [Yadav 2018]
Variants in Candida albicans: a CaGPI12 heterozygous is generated by disrupting one allele with HIS1 by a PCR-mediated approach using CaGPI12-HIS1 FP and CaGPI12-HIS1 RP by the lithium-acetate (LiAc) method. The CaGPI12 conditional null mutant is made by replacing its native promoter with MET3 promoter by using the pMET3-GFP-URA3 cassette. CaGPI12 is able to rescue the growth defect of the ScGPI12 conditional null strain as compared to the control strain carrying the YepHIS vector alone, suggesting that CaGPI12 functionally complements ScGPI12. Phenotype CaGPI12 and ScGPI12 conditional null strains, overview [Yadav 2018]
Subunits in Candida albicans: x * 42000, about, sequence calculation [Yadav 2018]
pH optimum in Candida albicans: 7.5 [Yadav 2018]
Temperature optimum in Candida albicans: 30 °C [Yadav 2018]
Cloning in Candida albicans: gene CaGPI12 is a single copy of the gene on chromosome 1 [Yadav 2018]
Natural substrates and products in Trypanosoma sp.: N-Acetyl-D-glucosaminylphosphatidylinositol + H2O -> ? (involved in the formation of the glycosylphosphatidylinositol membrane anchor of the trypanosome variant-surface glycoprotein) [Doering 1989]
Substrates and products in Trypanosoma sp.: N-Acetyl-D-glucosaminylphosphatidylinositol + H2O -> D-Glucosaminylphosphatidylinositol + acetate [Doering 1989]; N-Acetyl-D-glucosaminylphosphatidylinositol + H2O -> D-Glucosaminylphosphatidylinositol + acetate (analogues lacking the glycerophosphate component are not recognized) [Milne 1994]
KM in Trypanosoma sp.: 0.00015 mM for N-acetyl-D-glucosaminylphosphatidylinositol [Milne 1994]
Localisation in Trypanosoma sp.: membrane [Milne 1994]
Source tissue in Trypanosoma sp.: bloodstream form (of Trypanosoma) [Milne 1994]
pH optimum in Trypanosoma sp.: 7.4 (solubilized enzyme) [Milne 1994]
pH range in Trypanosoma sp.: 6.4-8 (90% of activity maximum at pH 6.4 and 8.0, solubilized enzyme) [Milne 1994]
Stability in Trypanosoma sp.: 10-50% v/v glycerol increases stability of solubilized enzyme [Milne 1994]; Solubilized enzyme loses activity upon freeze-thawing [Milne 1994]
Storage in Trypanosoma sp.: Highly purified preparation is extremely labile, even when stored in 50% glycerol [Milne 1994]; Solubilized enzyme loses activity upon prolonged storage at 4°C [Milne 1994]
Purification in Trypanosoma sp.: variant MITat 1.4, partial [Milne 1994]
Substrates and products in Rattus norvegicus: N-Acetyl-D-glucosaminylphosphatidylinositol + H2O -> D-Glucosaminylphosphatidylinositol + acetate (37°C) [Urbaniak 2005]
Metals and ions in Rattus norvegicus: Co2+ (can replace Zn2+) [Urbaniak 2005]; Cu2+ (can replace Zn2+) [Urbaniak 2005]; Mg2+ (can replace Zn2+) [Urbaniak 2005]; Ni2+ (can replace Zn2+) [Urbaniak 2005]; Zn2+ (essential for activity) [Urbaniak 2005]
Activators (+) in Rattus norvegicus: a tightly bound divalent metal cation is essential for activity [Urbaniak 2005]
Cloning in Rattus norvegicus: expression in Escherichia coli [Urbaniak 2005]
Function in Leishmania major: malfunction (an in vitro study using murine MQ cell line J774 shows that by the use of recombinant parasites the entry rate and infecting ability is decreased. The mutant parasites are unable to produce skin lesions even six months post-infection in the BALB/c mice) [Almani 2016]; physiological function (GPI12 is not an essential gene for the growth and survival of Leishmania and the homozygous knockouts of Leishmania are able to survive. Stationary phase promastigotes are used for in vitro cell line J774 macrophage infectivity test also for in vivo infection) [Almani 2016]
Source tissue in Leishmania major: amastigote [Almani 2016]; promastigote [Almani 2016]
Variants in Leishmania major: two alleles of the GPI12 gene in Leishmania major are successfully removed enabling the generation of a null mutant, which supports the idea that GPI12 is not an essential gene for the growth and survival of Leishmania and the homozygous knockouts of Leishmania are able to survive. Generation of a mutant parasite that causes no damaged to the host [Almani 2016]
Cloning in Leishmania major: gene GPI12, cloning in Escherichia coli strain Top 10 and tranformation and recombinant expression in Leishmaia major null mutant cells [Almani 2016]
Natural substrates and products in Candida albicans ATCC MYA-2876: 6-(N-acetyl-alpha-D-glucosaminyl)-1-phosphatidyl-1D-myo-inositol + H2O -> 6-(alpha-D-glucosaminyl)-1-phosphatidyl-1D-myo-inositol + acetate [Yadav 2018]
Substrates and products in Candida albicans ATCC MYA-2876: 6-(N-acetyl-alpha-D-glucosaminyl)-1-phosphatidyl-1D-myo-inositol + H2O -> 6-(alpha-D-glucosaminyl)-1-phosphatidyl-1D-myo-inositol + acetate (the substrate is prepared from Saccharomyces cerevisiae microsomes. [6-3H]GlcN-PI is converted to [6-3H]GlcNAc-PI using anhydride) [Yadav 2018]; the enzyme shows an overall low activity [Yadav 2018]
Substrates and products in Trypanosoma brucei MITat1.4: N-acetyl-D-glucosamine-alpha-(1-6)-D-myo-inositol-1-octadecyl phosphate + H2O -> D-glucosamine-alpha-(1-6)-D-myo-inositol-1-octadecyl phosphate + acetate (synthetic substrate) [Urbaniak 2014]

Enzyme: EC 3.5.1.89: N-acetylglucosaminylphosphatidylinositol deacetylase.
Protein in Homo sapiens: studied in [Sharma 1997, Smith 2001, Smith 2002, Pielsticker 2005, Shams-Eldin 2008]; PIGL (Q9Y2B2) [Pottekat 2004]
Names used in Homo sapiens: GlcNAc-phosphatidylinositol deacetylase [Pielsticker 2005]; GlcNAc-PI deacetylase [Pielsticker 2005, Pottekat 2004]; N-acetylglucosaminyl phosphatidylinositol de-N-acetylase [Pottekat 2004, Shams-Eldin 2008]; N-acetylglucosaminylphosphatidylinositol deacetylase [Pottekat 2004]; GlcNAc-PI de-N-acetylase [Shams-Eldin 2008]
Protein in Candida albicans: CAALFM_C110320WA;orf19.12368 (A0A1D8PEU2) [Yadav 2018]
Names used in Candida albicans: CaGpi12 [Yadav 2018]; GPI12 [Yadav 2018]; N-Acetylglucosaminylphosphatidylinositol de-N-acetylase [Yadav 2018]
Protein in Trypanosoma sp.: studied in [Doering 1989]; variant MITat 1.4 [Milne 1994]
Protein in Rattus norvegicus: Pigl (O35790) [Urbaniak 2005]
Names used in Rattus norvegicus: GlcNAc-PI de-N-acetylase [Urbaniak 2005]; N-acetyl-D-glucosaminylphosphatidylinositol de-N-acetylase [Urbaniak 2005]
Protein in Leishmania major: GPI12 (Q8I8A4) (isolated from infected BALB/c mice) [Almani 2016]
Names used in Leishmania major: GlcNAc-PI-de-N-acetylase [Almani 2016]; GPI12 [Almani 2016]
Protein in Candida albicans ATCC MYA-2876: CAALFM_C110320WA;orf19.12368 (A0A1D8PEU2) [Yadav 2018]
Protein in Trypanosoma brucei MITat1.4: studied in [Urbaniak 2014]
Protein in Leishmania major 75 / Leishmania major ER / Leishmania major IR / Leishmania major MRHO: GPI12 (Q8I8A4) (isolated from infected BALB/c mice) [Almani 2016]

References:
[Doering 1989] Doering, T.L.; Masterson, W.J.; Englund, P.T.; Hart, G.W. Biosynthesis of the glycosyl phosphatidylinositol membrane anchor of the trypanosome variant surface glycoprotein. Origin of the non-acetylated glucosamine (1989), J. Biol. Chem., 264, 11168-11173.
[Milne 1994] Milne, K.G.; Field, R.A.; Masterson, W.J.; Cooaz, S.; Brimacombe, J.S.; Ferguson, M.A.J. Partial purification and characterization of the N-acetylglucosaminyl-phosphatidylinositol de-N-acetylase of glycosylphosphatidylinositol anchor biosynthesis in African trypanosomes (1994), J. Biol. Chem., 269, 16403-16408.
[Sharma 1997] Sharma, D.K.; Smith, T.K.; Crossman, A.; Brimacombe, J.S.; Ferguson, M.A.J. Substrate specificity of the N-acetylglucosaminyl-phosphatidylinositol de-N-acetylase of glycosylphosphatidylinositol membrane anchor biosynthesis in African trypanosomes and human cells (1997), Biochem. J., 328, 171-177.
[Smith 2001] Smith, T.K.; Crossman, A.; Borissow, C.N.; Paterson, M.J.; Dix, A.; Brimacombe, J.S.; Ferguson, M.A.J. Specificity of GlcNAc-PI de-N-acetylase of GPI biosynthesis and synthesis of parasite-specific suicide substrate inhibitors (2001), EMBO J., 20, 3322-3332.
[Smith 2002] Smith, T.K.; Crossman, A.; Paterson, M.J.; Borissow, C.N.; Brimacombe, J.S.; Ferguson, M.A.J. Specificities of enzymes of glycosylphosphatidylinositol biosynthesis in Trypanosoma brucei and HeLa Cells (2002), J. Biol. Chem., 277, 37147-37153.
[Pielsticker 2005] Pielsticker, L.K.; Mann, K.J.; Lin, W.L.; Sevlever, D. Raft-like membrane domains contain enzymatic activities involved in the synthesis of mammalian glycosylphosphatidylinositol anchor intermediates (2005), Biochem. Biophys. Res. Commun., 330, 163-171.
[Pottekat 2004] Pottekat, A.; Menon, A.K. Subcellular localization and targeting of N-acetylglucosaminyl phosphatidylinositol de-N-acetylase, the second enzyme in the glycosylphosphatidylinositol biosynthetic pathway (2004), J. Biol. Chem., 279, 15743-15751.
[Urbaniak 2005] Urbaniak, M.D.; Crossman, A.; Chang, T.; Smith, T.K.; van Aalten, D.M.; Ferguson, M.A. The N-acetyl-D-glucosaminylphosphatidylinositol De-N-acetylase of glycosylphosphatidylinositol biosynthesis is a zinc metalloenzyme (2005), J. Biol. Chem., 280, 22831-22838.
[Shams-Eldin 2008] Shams-Eldin, H.; Azzouz, N.; Niehus, S.; Smith, T.K.; Schwarz, R.T. An efficient method to express GPI-anchor proteins in insect cells (2008), Biochem. Biophys. Res. Commun., 365, 657-663.
[Urbaniak 2014] Urbaniak, M.D.; Capes, A.S.; Crossman, A.; ONeill, S.; Thompson, S.; Gilbert, I.H.; Ferguson, M.A. Fragment screening reveals salicylic hydroxamic acid as an inhibitor of Trypanosoma brucei GPI GlcNAc-PI de-N-acetylase (2014), Carbohydr. Res., 387, 54-58.
[Almani 2016] Almani, P.G.N.; Sharifi, I.; Kazemi, B.; Babaei, Z.; Bandehpour, M.; Salari, S.; Dezaki, E.S.; Tohidi, F.; Mohammadi, M.A. The role of GlcNAc-PI-de-N-acetylase gene by gene knockout throughhomologous recombination and its consequences on survival, growthand infectivity of Leishmania major in in vitro and in vivo conditions (2016), Acta Trop., 154, 63-72 .
[Yadav 2018] Yadav, U.; Rai, K.T.; Sethi, S.C.; Chandraker, A.; Khan, M.A.; Komath, S.S. Characterising N-acetylglucosaminylphosphatidylinositol de-N-acetylase (CaGpi12), the enzyme that catalyses the second step of GPI biosynthesis in Candida albicans (2018), FEMS Yeast Res., 18, foy067 .